MicroRNAs play a crucial role in fine-tuning the regulation of the Nrf2 signaling pathway
Keap1-independent Nrf2 regulation: A novel therapeutic target for treating kidney disease. Jiahui Zhang, et al. Redox Biol. 2025 May;82(NA). PMC11968292, F4

MicroRNAs play a crucial role in fine-tuning the regulation of the Nrf2 signaling pathway. MiR-27a, miR-141, miR-144, and miR-432 repress the translation of Keap1 mRNA, thereby promoting Nrf2 activation. In contrast, miR-144, miR-155, miR-28, and miR-148b inhibit Nrf2 activity by repressing Nrf2 mRNA. Additionally, miR-181a, miR-193b, miR-424, and miR-125b are positively correlated with increased Nrf2 production and indirectly activate Nrf2. Notably, miR-200a inhibits Nrf2 ubiquitination, contributing to Nrf2 stabilization
